# Cyp51a1 (Lanosterol 14-alpha demethylase, Q64654), Rattus norvegicus

Lipid metabolism enzyme curated in SwissLipids (SLP:000001302). Curated reactions: 2.

1. 2 H+ + 24,25-dihydrolanosterol + 3 O2 + 3 NADPH => 4 H2O + formate + 4,4-dimethyl-8,14-cholestadien-3beta-ol + 3 NADP+ (RHEA:45961)
2. 2 H+ + 3 NADPH + 3 O2 + lanosterol => 4,4-dimethyl-5alpha-cholesta-8,14,24-trien-3beta-ol + 4 H2O + formate + 3 NADP+ (RHEA:25287)